Curated chemical-gene interactions, Comparative Toxicogenomics Database
Organism: Gallus gallus

The compound results in decreased expression of protein modified form:
- AKT1, EIF4EBP1 (PMID 23301080)

The compound results in decreased expression of protein:
- CDK1 (PMID 23301080)

Interactions in context:
- the compound inhibits the reaction [FGF1 protein results in increased phosphorylation of AKT1 protein] (PMID 16272825)
- the compound promotes the reaction [[bisphenol A co-treated with Selenium deficiency] results in decreased expression of AKT1 mRNA] (PMID 37012668)
- the compound promotes the reaction [[bisphenol A co-treated with Selenium deficiency] results in decreased expression of and results in decreased phosphorylation of AKT1 protein] (PMID 37012668)
- the compound promotes the reaction [[bisphenol A co-treated with Selenium deficiency] results in increased expression of APAF1 mRNA] (PMID 37012668)
- the compound promotes the reaction [Selenium deficiency results in increased expression of APAF1 protein] (PMID 37012668)
- the compound promotes the reaction [[bisphenol A co-treated with Selenium deficiency] results in increased expression of BAX mRNA] (PMID 37012668)
- the compound promotes the reaction [Selenium deficiency results in increased expression of BAX protein] (PMID 37012668)
- the compound promotes the reaction [[bisphenol A co-treated with Selenium deficiency] results in decreased expression of BCL2 mRNA] (PMID 37012668)
- the compound promotes the reaction [[bisphenol A co-treated with Selenium deficiency] results in decreased expression of BCL2 protein] (PMID 37012668)
- the compound promotes the reaction [[bisphenol A co-treated with Selenium deficiency] results in increased expression of CASP3 mRNA] (PMID 37012668)
- the compound promotes the reaction [Selenium deficiency results in increased expression of CASP3 protein] (PMID 37012668)
- the compound promotes the reaction [[bisphenol A co-treated with Selenium deficiency] results in increased expression of CASP9 mRNA] (PMID 37012668)
- the compound promotes the reaction [Selenium deficiency results in increased expression of CASP9 protein] (PMID 37012668)
- the compound promotes the reaction [[bisphenol A co-treated with Selenium deficiency] results in increased expression of CYCS mRNA] (PMID 37012668)
- the compound promotes the reaction [[bisphenol A co-treated with Selenium deficiency] results in increased expression of CYCS protein] (PMID 37012668)
- the compound promotes the reaction [[bisphenol A co-treated with Selenium deficiency] results in increased expression of DNM1L mRNA] (PMID 37012668)
- the compound promotes the reaction [[bisphenol A co-treated with Selenium deficiency] results in increased expression of DNM1L protein] (PMID 37012668)
- [Poly I-C co-treated with the compound] results in decreased expression of IFNW1 mRNA (PMID 23405061)
- the compound promotes the reaction [[bisphenol A co-treated with Selenium deficiency] results in decreased expression of MFN1 mRNA] (PMID 37012668)
- the compound promotes the reaction [[bisphenol A co-treated with Selenium deficiency] results in decreased expression of MFN1 protein] (PMID 37012668)
- the compound promotes the reaction [[bisphenol A co-treated with Selenium deficiency] results in decreased expression of MFN2 mRNA] (PMID 37012668)
- the compound promotes the reaction [[bisphenol A co-treated with Selenium deficiency] results in decreased expression of MFN2 protein] (PMID 37012668)
- the compound promotes the reaction [[bisphenol A co-treated with Selenium deficiency] results in decreased expression of OPA1 mRNA] (PMID 37012668)
- the compound promotes the reaction [[bisphenol A co-treated with Selenium deficiency] results in decreased expression of OPA1 protein] (PMID 37012668)
- the compound promotes the reaction [[bisphenol A co-treated with Selenium deficiency] results in decreased expression of PIK3CA mRNA] (PMID 37012668)
- the compound inhibits the reaction [FSL-1 lipoprotein, synthetic results in increased expression of TLR1 mRNA] (PMID 23405061)
- the compound inhibits the reaction [Pam(3)CSK(4) peptide results in increased expression of TLR1 mRNA] (PMID 23405061)
- the compound inhibits the reaction [FSL-1 lipoprotein, synthetic results in increased expression of TLR2 mRNA] (PMID 23405061)
- the compound inhibits the reaction [Pam(3)CSK(4) peptide results in increased expression of TLR2 mRNA] (PMID 23405061)
- the compound inhibits the reaction [CPG-oligonucleotide results in increased expression of TLR21 mRNA] (PMID 23405061)
- the compound inhibits the reaction [Pam(3)CSK(4) peptide results in increased expression of TLR2A mRNA] (PMID 23405061)
- [Poly I-C co-treated with the compound] results in decreased expression of TLR3 mRNA (PMID 23405061)
- the compound inhibits the reaction [Lipopolysaccharides results in increased expression of TLR4 mRNA] (PMID 23405061)
- [the compound co-treated with Pam(3)CSK(4) peptide] results in decreased expression of TLR6 mRNA (PMID 23405061)
- the compound inhibits the reaction [FSL-1 lipoprotein, synthetic results in increased expression of TLR6 mRNA] (PMID 23405061)
- the compound inhibits the reaction [resiquimod results in increased expression of TLR7 mRNA] (PMID 23405061)

Effects on cell and tissue processes:
- the compound promotes the reaction [bisphenol A promotes the reaction [Selenium deficiency results in increased apoptotic process]], in Arteries, Endothelial Cells (PMID 37012668)
- the compound results in decreased cellular metabolic process, in Arteries, Endothelial Cells (PMID 37012668)
- the compound results in decreased G2/M transition of mitotic cell cycle, in Chick Embryo, Retina, Cells, Cultured (PMID 23301080)

Compound: 2-(4-morpholinyl)-8-phenyl-4H-1-benzopyran-4-one (MeSH C085911)
